Organism: Mus musculus

Ligands in cell-cell communication lists:
- Agt (Angiotensinogen): listed by NicheNet v1; predicted
- Apln (Apelin): listed by NicheNet v1; predicted
- Ccl19 (C-C motif chemokine 19): listed by NicheNet v1; predicted
- Ccl20 (C-C motif chemokine 20): listed by NicheNet v1; predicted
- Ccl21a (C-C motif chemokine 21a): listed by NicheNet v1; predicted
- Ccl25 (C-C motif chemokine 25): listed by NicheNet v1; predicted
- Ccl28 (C-C motif chemokine 28): listed by NicheNet v1; predicted
- Ccl5 (C-C motif chemokine 5): listed by NicheNet v1; predicted
- Cort (Cortistatin): listed by NicheNet v1; predicted
- Cxcl1 (Growth-regulated alpha protein): listed by NicheNet v1; predicted
- Cxcl10 (C-X-C motif chemokine 10): listed by NicheNet v1; predicted
- Cxcl11 (C-X-C motif chemokine 11): listed by NicheNet v1; predicted
- Cxcl12 (Stromal cell-derived factor 1): listed by NicheNet v1; predicted
- Cxcl13 (C-X-C motif chemokine 13): listed by NicheNet v1; predicted
- Cxcl16 (C-X-C motif chemokine 16): listed by NicheNet v1; predicted
- Cxcl2 (C-X-C motif chemokine 2): listed by NicheNet v1; predicted
- Cxcl5 (C-X-C motif chemokine 5): listed by NicheNet v1; predicted
- Cxcl9 (C-X-C motif chemokine 9): listed by NicheNet v1; predicted
- Gal (Galanin peptides): listed by NicheNet v1; predicted
- Gm13306: listed by NicheNet v1; predicted
- Hc: listed by NicheNet v1; predicted
- Insl5 (Insulin-like peptide INSL5): listed by NicheNet v1; predicted
- Npy (Pro-neuropeptide Y): listed by NicheNet v1; predicted
- Oxoglutaric acid: listed by MEBOCOST; metabolite receptor
- Pdyn (Proenkephalin-B): listed by NicheNet v1; predicted
- Penk (Proenkephalin-A): listed by NicheNet v1; predicted
- Pf4 (Platelet factor 4): listed by NicheNet v1; predicted
- Pmch (Pro-MCH): listed by NicheNet v1; predicted
- Pnoc (Prepronociceptin): listed by NicheNet v1; predicted
- Pomc (Pro-opiomelanocortin): listed by NicheNet v1; predicted
- Ppbp: listed by NicheNet v1; predicted
- Ppy (Pancreatic polypeptide prohormone): listed by NicheNet v1; predicted
- Pyy (Peptide YY): listed by NicheNet v1; predicted
- Rln3 (Relaxin-3): listed by NicheNet v1; predicted
- Saa1 (Serum amyloid A-1 protein): listed by NicheNet v1; predicted
- Sst (Somatostatin): listed by NicheNet v1; predicted

Receptor: Oxgr1
Protein name: 2-oxoglutarate receptor 1